Possible Homo sapiens genes, matched automatically to the figure's text: 100187907, PTEN, PGF, MTOR

Caption: (A) Structure of fibroblast growth factor receptor and main mutations found in advanced bladder cancer. FGFRs are tyrosine kinase receptors, consisting of a heparin-binding sequence and immunoglobulin-like extracellular sequence and a hydrophobic transmembrane domain and intracellular tyrosine kinase domain []. Most common genetic changes are missense mutations and FGFR3-TACC3 fusion, primarily in ligand-binding domains (R248C and S249C), less frequently in the transmembrane domain (G370C, S371C and Y373C), rarely in the tyrosine kinase domain [,]. Alterations lead to overexpression and hyperactivation of FGFR. (B) The FGF signaling pathway. Ligand binds to an FGFR monomer, which leads to dimerization and intracellular phosphorylation, resulting in conformational changes. This provides the means to start signaling pathways for FGFRs. Activated FGFRs phosphorylate FRS2, which opens the way for PI3K, AKT, mTOR, or the RAS/RAF/MEK/MAPK cascade. Activated FGFRs also phosphorylate JAK kinases, which lead to STAT activation. FGFRs can also recruit and phosphorylate PLCγ, thereby initiating signaling through the DAG/PKC or IP3-Ca2+. All of those pathways have a crucial role in tumor development [,,,,]. FGFRs (fibroblast growth factor receptors), FRS2 (fibroblast growth factor receptor substrate 2), PI3K (phosphoinositide 3-kinase), AKT (protein kinase B), mTOR (mammalian target of rapamycin), MAPK (mitogen-activated protein kinase), JAK (Janus kinase), STAT (signal transducer and activator of transcription), PLCγ (phospholipase C gamma), DAG (dystroglycan), PKC (protein kinase C), IP3 (inositol trisphosphate).
Paper: New Directions and Challenges in Targeted Therapies of Advanced Bladder Cancer: The Role of FGFR Inhibitors. Katarzyna Szklener, et al. Cancers (Basel). 2022 Mar;14(6):1416. PMC8946699, F1
Pathway figure: New Directions and Challenges in Targeted Therapies of Advanced Bladder Cancer: The Role of FGFR Inhibitors
